Pathway: trichothecene biosynthesis
Organism: Fusarium asiaticum

Class: Sesquiterpene biosynthesis

Member: Trichodiene synthase, gene TRI5, UniProt Q8NIH6, EC 4.2.3.6
  (2E,6E)-farnesyl diphosphate = trichodiene + diphosphate [RHEA:12052]
